Organism: Pseudomonas aeruginosa PAO1
Location: Outer Membrane
General function: protein secretion by the type III secretion system, protein secretion
Specific function: protein transporter activity

Protein: Type III secretion outer membrane protein PscC precursor (pscC, PA1716)